EC 3.4.24.B12: ADAMTS5 endopeptidase (BRENDA) (part 1 of 4)
Reaction: proteolytic degradation of proteins
Class: Hydrolases > Acting on peptide bonds (peptidases) > Metalloendopeptidases
Synonyms: a disintegrin and metalloprotease with thrombospondin motifs 5, a disintegrin and metalloproteinase with thrombospondin motifs 5, a disintegrin and metalloproteinase with thrombospondin motifs-5, a disintegrin and metalloproteinase with thrombospondin type 1 motifs-5, ADAM-TS 5, ADAM-TS11, ADAM-TS5, adamalysin with thrombospondin type 1 motifs-5, ADAMTS-11, ADAMTS-5, ADAMTS-5(p45), ADAMTS-5(p60), ADAMTS-5(p85), ADAMTS-5-2, ADAMTS11, ADAMTS5, ADMP-2, Agg-2, aggrecanase 2, aggrecanase-, aggrecanase-2, implantin, M12.225

Protein in Homo sapiens: ADAMTS5 (Q9UNA0) (precursor) [Boeckmann 2003]; studied in [Vankemmelbeke 2001, Kashiwagi 2001, Malfait 2002, Held-Feindt 2005, Tortorella 2004, Song 2007, Sharghi-Namini 2008, Bursavich 2007, Gilbert 2007, Bondeson 2008, Fosang 2008, Gendron 2007, Shieh 2008, Fushimi 2008, Mosyak 2008, Pockert 2009, Hamel 2008, Takizawa 2008, Demircan 2009, Willems 2010, Shiozaki 2009b, Cappelli 2010, Longpre 2009, Steinmeyer 2010, Tsuzaka 2010]; studied in [Echtermeyer 2009, Durigova 2011a, Verma 2011, Durigova 2011b, Kumar 2012, Filou 2013, Durham 2014]; ADAMTS5 (Q9UNA0) [Vankemmelbeke 2003, Zeng 2006, Gilbert 2008, Shiozaki 2009a, Troeberg 2008, Lim 2010, Tortorella 2009, Shieh 2011, Atobe 2013, Sogame 2014, Filomia 2012, Wang 2014]; ADAMTS1 (Q9UHI8) [Nakada 2005, Miguel 2005]; recombinant [Miwa 2009]; recombinantly expressed in Escherichia coli [Troeberg 2009]; ADAMTS15 (Q8TE58) [Aydos 2019]
Reaction and mechanism in Homo sapiens: proteolytic degradation of proteins (strict specificity for cleavage between glutamic acid and uncharged aliphatic amino acids in the core proteins of large aggregating proteoglycans) [Vankemmelbeke 2003]
Natural substrates and products in Homo sapiens: proteins + H2O -> peptides [Boeckmann 2003, Vankemmelbeke 2001, Vankemmelbeke 2003, Kashiwagi 2001, Malfait 2002]; aggrecan + H2O -> ? (enzyme may play a role in cartilage breakdown) [Vankemmelbeke 2001]; aggrecan + H2O -> ? (degradation of cartilage matrix) [Kashiwagi 2001]; aggrecan + H2O -> ? (cleavage site is Glu373-Ala374) [Malfait 2002]; aggrecan + H2O -> ? [Pockert 2009]; aggrecan + H2O -> ? (ADAMTS-4 and ADAMTS-5 are the proteases responsible for the endogenous aggrecanase activity observed in IL-1beta stimulated bovine cartilage) [Tortorella 2009]; aggrecan + H2O -> ? (aggrecan cleavage by a disintegrin and metalloproteinase with a thrombospondin type 1 motif, member 5 (ADAMTS-5) is crucial for the breakdown of cartilage matrix during osteoarthritis, a degenerative joint disease that leads to the progressive destruction of articular structures) [Echtermeyer 2009]
Substrates and products in Homo sapiens: aggrecan + H2O -> ? (substrate from cartilage, extensive digestion, N-terminal cleavage sites between glutamate and small uncharged aliphatic amino acids in nonglycosylated regions of the aggregan core protein: the interglobular domain E373-A, and between chondroitin sulfate attachment sites 1 and 2 E1480-G) [Vankemmelbeke 2001]; interaction with sulfated glucosaminglycan may be very important for the localization and activity of the enzymew [Vankemmelbeke 2001]; aggrecan + H2O -> 7 aggregan fragment (several cleavage sites are determined; product: product determination, overview) [Vankemmelbeke 2003]; proteins + H2O -> peptides (strict specificity for cleavage between glutamic acid and uncharged aliphatic amino acids in the core proteins of large aggregating proteoglycans) [Vankemmelbeke 2003]; aggrecan + H2O -> ? (cleavage site is Glu373-Ala374) [Kashiwagi 2001]; aggrecan + H2O -> ? (cleavage site is Glu373-Ala374, other cleavage sites are Glu1545-Gly1546, Glu1819-Ala1820, and Glu1919-Leu1920) [Malfait 2002]; brevican + H2O -> ? [Nakada 2005, Verma 2011]; aggrecan + H2O -> ? [Zeng 2006, Tortorella 2004, Song 2007, Bursavich 2007, Gilbert 2007, Fosang 2008, Shieh 2008, Fushimi 2008, Mosyak 2008, Verma 2011]; brevican + -> ? [Held-Feindt 2005]; alpha2-macroglobulin + H2O -> ? [Tortorella 2004, Verma 2011]; aggrecan + H2O -> ? (cleavage at Glu373-Ala374 bond) [Bondeson 2008]; deglycosylated aggrecan is a poor substrate [Fosang 2008]; aggrecan + H2O -> ? (ADAMTS-5 is able to cleave aggrecan core protein about 1,000 times more effectively than ADAMTS-4) [Gendron 2007]; biglycan + H2O -> ? [Gendron 2007]; carboxymethylated transferrin + H2O -> ? [Gendron 2007, Fushimi 2008]; casein + H2O -> ? [Gendron 2007]; decorin + H2O -> ? [Gendron 2007]; fibromodulin + H2O -> 29000 Da fibromodulin fragment + ? (very low activity) [Gendron 2007]; Fibronectin + H2O -> ? [Gendron 2007]; Gelatin + H2O -> ? (weak activity) [Gendron 2007]; K(6FAM)-DVQEFRGVTAVIRC(Qsy9)-KGK + H2O -> K-(6FAM)-DVQE + FRGVTAVIRC(Qsy9)-KGK [Shieh 2008]; fibromodulin + H2O -> ? [Fushimi 2008]; Abz-TEGEARGSVI-Dap(2,4-dinitrophenyl)-KK + H2O -> ? [Mosyak 2008]; aggrecan + H2O -> ? (2 microg, 90 min, reaction stopped by addition of 21 mM EDTA) [Miwa 2009]; aggrecan + H2O -> ? (recombinant bovine aggrecan mutated at amino acids N-terminal or C-terminal to the interglobular domain cleavage site. Identification of multiple conserved amino acids within regions N- and C-terminal to the site of scission that may influence enzyme-substrate recognition, and may interact with exosites on ADAMTS-5. The S377Q mutant is extremely resistant to cleavage at Glu373-Ala374 by ADAMTS-5. Cleavage of S377T with ADAMTS-5 is also significantly inhibited compared to wild-type. The other P4'-mutant digests are similar to wild-type. Gln or Thr at the P4' position are inhibitory to ADAMTS-5 cleavage) [Miwa 2009]
Substrates and products in Homo sapiens: brevican + H2O -> ? (assay at 37°C, 3 h, 25 nM recombinant ADAMTS) [Hamel 2008]; aggrecan + H2O -> ? (2mg/ml, assay at 37°C, 16 h) [Takizawa 2008]; FAM-AELQGRPISIAK-TAMRA + H2O -> ? (activity measured using a quenched fluorescent substrate) [Willems 2010]; recombinant protein substrate based on the IGD (interglobular domain) of aggrecan, gst-IGD-flag [Lim 2010]; aggrecan-interglobular domain + H2O -> ? (cleavage site Glu373-Ala374 in aggrecaninterglobular domain) [Cappelli 2010]; aggrecan + H2O -> ? (cleavage at the Glu373-Ala374 site of aggrecan is measured) [Tortorella 2009]; aggrecan-interglobular domain + H2O -> ? (an aggrecan peptide with the N-terminal sequence ARGSVIL is released and quantified) [Steinmeyer 2010]; o-aminobenzoyl-Thr-Glu-Ser-Glu-Ser-Arg-Gly-Ala-Ile-Tyr-(N-3-[2,4-dinitrophenyl]-L-2,3-diaminopropionyl)-Lys-Lys-NH2 + H2O -> o-aminobenzoyl-Thr-Glu-Ser-Glu + Ser-Arg-Gly-Ala-Ile-Tyr-(N-3-[2,4-dinitrophenyl]-L-2,3-diaminopropionyl)-Lys-Lys-NH2 (recombinant ADAMTS-5 cleaves this substrate more readily than ADAMTS-4 in vitro) [Troeberg 2009]; aggrecan + H2O -> ? (ADAMTS5 is the most active aggrecanase compared to ADAMTS4 and is responsible for the generation of an oncostatin M-specific degradation pattern in the CS-2 region. ADAMTS5 has the ability to cleave at the oncostatin M-specific site adjacent to the aggrecan G3 region (Glu373-Ala374 bond). Truncation of the C-terminal TS domain or Sp domain does not affect the ability of the enzyme to cleave at this site) [Durigova 2011a]; ADAMTS-5 shows proteolytic activity by second TS domain and little by catalytic domain alone and exhibits 1000fold greater strength of proteolytic activities as compared to ADAMTS-4 [Verma 2011]; aggrecan + H2O -> ? (at Glu373/Ala374) [Shieh 2011]; K-[6FAM]-DVQEFRGVTAVIRC-[Qsy9]-KGK + H2O -> K-[6FAM]-DVQE + FRGVTAVIRC-[Qsy9]-KGK [Shieh 2011]; VQTVTWPDMELPLPRNITEGEARGSVILTVKPIFEVSPSPLKG + H2O -> ? (43mer peptide substrate) [Durham 2014]; matrilin-2 + H2O -> ? (product: substrate contains two putative cleavage sites. The first site is located between residues D851 and L852 in the middle of the domain and the second at the boundary with the coiled-coil domain at the C-terminus. Deletion of the entire unique domain eliminates the proteolysis of matrilin-2. The first cleavage site is present in all matrilin-2 oligomers, the second cleavage site becomes apparent only in the matrilin-2 hetero-oligomers with matrilin-1 or matrilin-3) [Wang 2014]
Metals and ions in Homo sapiens: Zn2+ (metalloprotease) [Vankemmelbeke 2003]; metalloproteinase [Kashiwagi 2001]; Zn2+ (contains a zinc catalytic domain) [Gendron 2007]
Activators (+) in Homo sapiens: ADAMTS5 expression is not stimulated by interleukin-1, tumor necrosis factor alpha, oncostatin M or transforming growth factor beta [Bondeson 2008]; interleukin-1alpha (increased transcription in the presence of interleukin-1alpha) [Fosang 2008]; oncostatin M (increased transcription in the presence of interleukin-1alpha) [Fosang 2008]; NaCl (optimal aggrecanase activity for ADAMTS-5 is detected around 200 mM NaCl) [Gendron 2007]; higher enzyme expression in degenerated intervertebral discs [Pockert 2009]; higher expression level in metastatic foci compared with corresponding primary tumor [Demircan 2009]; syndecan-4 controls the activation of ADAMTS-5 through direct interaction with the protease and through regulating mitogen-activated protein kinase (MAPK)-dependent synthesis of matrix metalloproteinase-3 (MMP-3). Syndecan-4 is crucial in regulating Mmp-3 expression by activating ERK1/2 and by targeting ADAMTS-5 to the cell surface of chondrocytes [Echtermeyer 2009]; NaCl (optimum concentration for aggrecan degradation is 200 mM) [Verma 2011]
Inhibitors (-) in Homo sapiens: heparin [Vankemmelbeke 2001]; catechin gallate esters (from green tea Camellia sinensis, strong inhibition, independent of Zn2+, reversible) [Vankemmelbeke 2003]; TIMP-3 (recombinant human inhibitor protein from Escherichia coli, i.e. tissue inhibitor of metalloproteinases, strong inhibitor with regulatory function) [Kashiwagi 2001]; aggrecanase inhibitor BB-16 (prevents aggrecan degradation in osteoarthritic cartilage) [Malfait 2002]; no inhibition by matrix metalloprotease inhibitor XS309 [Malfait 2002]; (S)-2-dimethylamino-N-hydroxy-3,3-dimethyl-4-[(4-phenoxyphenyl)-sulfonyl]-butanamide (SC81956, potent inhibitor of ADAMTS-5) [Tortorella 2004]; alpha2-Macroglobulin (after 10 min 100% and 68% inhibition at concentrations of 2.5 and 7.5 nM, respectively, similar results when using 25 and 75 nM) [Tortorella 2004]; BB-16 ((2S,5R,6S)-3-Aza-4-oxo-10-oxa-5-hexyl-2-(methylcarboxamido)-10-paracyclophane-6-N-hydroxycarboxamide) [Tortorella 2004]; [3S-[3R*,2-[2R*,2-(R*,S*)]-hexahydro-2-(2-[2-(hydroxyamino)-1-methyl-2-oxyethyl])-4-methyl-1-oxypentyl]-N-methyl]-3-pyridazinecarboxamide, i.e.XS309 is inactive at less than 0.01 mM in blocking ADAMTS-5 [Tortorella 2004]; tissue inhibitor of matrix metalloproteinases-3 (TIMP-3) [Tortorella 2004]; (5E)-2-thioxo-5-([3-[3-(trifluoromethyl)phenoxy]phenyl]methylidene)-1,3-thiazolidin-4-one [Bursavich 2007]; (5E)-3-benzyl-5-[[3,4-bis(benzyloxy)phenyl]methylidene]-2-thioxo-1,3-thiazolidin-4-one [Bursavich 2007]; (5E)-5-([3-methoxy-4-[(4-methoxybenzyl)oxy]phenyl]methylidene)-2-thioxo-1,3-thiazolidin-4-one [Bursavich 2007]; (5E)-5-([4-[(4-chlorobenzyl)oxy]-3-methoxyphenyl]methylidene)-2-thioxo-1,3-thiazolidin-4-one [Bursavich 2007]; (5E)-5-[(3-phenoxyphenyl)methylidene]-2-thioxo-1,3-thiazolidin-4-one [Bursavich 2007]; (5E)-5-[[3,4-bis(benzyloxy)phenyl]methylidene]-2-thioxo-1,3-thiazolidin-4-one [Bursavich 2007]; (5E)-5-[[3,4-bis(benzyloxy)phenyl]methylidene]-3-(2-phenylethyl)-2-thioxo-1,3-thiazolidin-4-one [Bursavich 2007]; (5E)-5-[[3,4-bis(benzyloxy)phenyl]methylidene]-3-ethyl-2-thioxo-1,3-thiazolidin-4-one [Bursavich 2007]; (5E)-5-[[3,4-bis(benzyloxy)phenyl]methylidene]-3-methyl-2-thioxo-1,3-thiazolidin-4-one [Bursavich 2007]; (5E)-5-[[3,4-bis(benzyloxy)phenyl]methylidene]-3-phenyl-2-thioxo-1,3-thiazolidin-4-one [Bursavich 2007]; (5E)-5-[[3,5-bis(benzyloxy)phenyl]methylidene]-2-thioxo-1,3-thiazolidin-4-one [Bursavich 2007]; (5E)-5-[[3-(3,4-dichlorophenoxy)phenyl]methylidene]-2-thioxo-1,3-thiazolidin-4-one [Bursavich 2007]
Inhibitors (-) in Homo sapiens: (5E)-5-[[3-(3,5-dichlorophenoxy)phenyl]methylidene]-2-thioxo-1,3-thiazolidin-4-one [Bursavich 2007]; (5E)-5-[[3-(4-chlorophenoxy)phenyl]methylidene]-2-thioxo-1,3-thiazolidin-4-one [Bursavich 2007]; (5E)-5-[[3-(4-methoxyphenoxy)phenyl]methylidene]-2-thioxo-1,3-thiazolidin-4-one [Bursavich 2007]; (5E)-5-[[3-(4-methylphenoxy)phenyl]methylidene]-2-thioxo-1,3-thiazolidin-4-one [Bursavich 2007]; (5E)-5-[[3-(4-tert-butylphenoxy)phenyl]methylidene]-2-thioxo-1,3-thiazolidin-4-one [Bursavich 2007]; (5E)-5-[[3-(benzyloxy)phenyl]methylidene]-2-thioxo-1,3-thiazolidin-4-one [Bursavich 2007]; (5E)-5-[[4-(benzyloxy)-3-methoxyphenyl]methylidene]-2-thioxo-1,3-thiazolidin-4-one [Bursavich 2007]; (5Z)-5-[[3-(3,4-dichlorophenoxy)phenyl]methylidene]-2-thioxo-1,3-thiazolidin-4-one [Bursavich 2007]; (5Z)-5-[[3-(3,5-dichlorophenoxy)phenyl]methylidene]-2-thioxo-1,3-thiazolidin-4-one [Bursavich 2007]; (5Z)-5-[[3-(3,5-dichlorophenoxy)phenyl]methylidene]-2-thioxoimidazolidin-4-one [Bursavich 2007]; (5Z)-5-[[3-(4-chlorophenoxy)phenyl]methylidene]-1-methyl-2-thioxoimidazolidin-4-one [Bursavich 2007]; (5Z)-5-[[3-(4-chlorophenoxy)phenyl]methylidene]-2-thioxoimidazolidin-4-one [Bursavich 2007]; (5Z)-5-[[3-(4-tert-butylphenoxy)phenyl]methylidene]-2-thioxo-1,3-thiazolidin-4-one [Bursavich 2007]; (5Z)-5-[[3-(4-tert-butylphenoxy)phenyl]methylidene]-2-thioxoimidazolidin-4-one [Bursavich 2007]; 2-[(5E)-5-[[3,4-bis(benzyloxy)phenyl]methylidene]-4-oxo-2-thioxo-1,3-thiazolidin-3-yl]-3-methylbutanoic acid [Bursavich 2007]; 2-[(5E)-5-[[3,4-bis(benzyloxy)phenyl]methylidene]-4-oxo-2-thioxo-1,3-thiazolidin-3-yl]-3-phenylpropanoic acid [Bursavich 2007]; 2-[(5Z)-5-[[3-(3,4-dichlorophenoxy)phenyl]methylidene]-4-oxo-2-thioxo-1,3-thiazolidin-3-yl]-3-methylbutanoic acid [Bursavich 2007]; 2-[(5Z)-5-[[3-(3,4-dichlorophenoxy)phenyl]methylidene]-4-oxo-2-thioxo-1,3-thiazolidin-3-yl]-3-phenylpropanoic acid [Bursavich 2007]; 3-[(5E)-5-[[3,4-bis(benzyloxy)phenyl]methylidene]-4-oxo-2-thioxo-1,3-thiazolidin-3-yl]propanoic acid [Bursavich 2007]; [(5E)-5-[[3,4-bis(benzyloxy)phenyl]methylidene]-4-oxo-2-thioxo-1,3-thiazolidin-3-yl](phenyl)acetic acid [Bursavich 2007]; [(5E)-5-[[3,4-bis(benzyloxy)phenyl]methylidene]-4-oxo-2-thioxo-1,3-thiazolidin-3-yl]acetic acid [Bursavich 2007]; [(5Z)-5-[[3-(3,4-dichlorophenoxy)phenyl]methylidene]-4-oxo-2-thioxo-1,3-thiazolidin-3-yl](phenyl)acetic acid [Bursavich 2007]; [(5Z)-5-[[3-(3,4-dichlorophenoxy)phenyl]methylidene]-4-oxo-2-thioxo-1,3-thiazolidin-3-yl]acetic acid [Bursavich 2007]
Inhibitors (-) in Homo sapiens: 4-[(4-oxo-2-thioxo-1,3-thiazolidin-5-yl)methyl]-3-phenyl-5-(2-pyrimidin-1(6H)-ylpiperazin-1-yl)-1H-pyrazole-1-carbonitrile [Gilbert 2007]; 4-[(4-oxo-2-thioxo-1,3-thiazolidin-5-yl)methyl]-5-(2-pyrimidin-1(6H)-ylpiperazin-1-yl)-3-(trifluoromethyl)-1H-pyrazole-1-carbonitrile [Gilbert 2007]; 5-([1,3-diphenyl-5-[(thiophen-2-ylmethyl)sulfanyl]-1H-pyrazol-4-yl]methyl)-2-thioxo-1,3-thiazolidin-4-one [Gilbert 2007]; 5-([1-methyl-5-[(2H-thiopyran-2-ylmethyl)sulfanyl]-3-(2,2,2-trifluoroethyl)-1H-pyrazol-4-yl]methyl)-2-thioxo-1,3-thiazolidin-4-one (40% inhibition at 0.02 mM) [Gilbert 2007]; 5-([1-methyl-5-[(4-methylphenyl)sulfanyl]-3-phenyl-1H-pyrazol-4-yl]methyl)-2-thioxo-1,3-thiazolidin-4-one [Gilbert 2007]; 5-([1-phenyl-5-[2-(tetrahydrothiophen-2-yl)ethoxy]-3-(trifluoromethyl)-1H-pyrazol-4-yl]methyl)-2-thioxo-1,3-thiazolidin-4-one [Gilbert 2007]; 5-([5-[(2-chlorobenzyl)sulfanyl]-1-methyl-3-(2,2,2-trifluoroethyl)-1H-pyrazol-4-yl]methyl)-2-thioxo-1,3-thiazolidin-4-one [Gilbert 2007]; 5-([5-[(4-chlorobenzyl)sulfanyl]-1-methyl-3-(2,2,2-trifluoroethyl)-1H-pyrazol-4-yl]methyl)-2-thioxo-1,3-thiazolidin-4-one [Gilbert 2007]; 5-([5-[(4-chlorobenzyl)sulfanyl]-1-phenyl-3-(2,2,2-trifluoroethyl)-1H-pyrazol-4-yl]methyl)-2-thioxo-1,3-thiazolidin-4-one [Gilbert 2007]; 5-([5-[(4-chlorophenyl)sulfanyl]-1-methyl-3-(2,2,2-trifluoroethyl)-1H-pyrazol-4-yl]methyl)-2-thioxo-1,3-thiazolidin-4-one (47% inhibition at 0.02 mM) [Gilbert 2007]; 5-([5-[(4-methoxybenzyl)sulfanyl]-1-methyl-3-(2,2,2-trifluoroethyl)-1H-pyrazol-4-yl]methyl)-2-thioxo-1,3-thiazolidin-4-one (53% inhibition at 0.02 mM) [Gilbert 2007]; 5-([5-[(4-tert-butylbenzyl)sulfanyl]-1-methyl-3-(2,2,2-trifluoroethyl)-1H-pyrazol-4-yl]methyl)-2-thioxo-1,3-thiazolidin-4-one [Gilbert 2007]; 5-([5-[(furan-2-ylmethyl)sulfanyl]-1,3-diphenyl-1H-pyrazol-4-yl]methyl)-2-thioxo-1,3-thiazolidin-4-one [Gilbert 2007]; 5-([5-[(furan-2-ylmethyl)sulfanyl]-1-methyl-3-phenyl-1H-pyrazol-4-yl]methyl)-2-thioxo-1,3-thiazolidin-4-one [Gilbert 2007]; 5-([5-[(furan-2-ylmethyl)sulfanyl]-1-phenyl-3-(trifluoromethyl)-1H-pyrazol-4-yl]methyl)-2-thioxo-1,3-thiazolidin-4-one (42% inhibition at 0.02 mM) [Gilbert 2007]; 5-([5-[2-(4-chlorophenyl)ethoxy]-1-phenyl-3-(trifluoromethyl)-1H-pyrazol-4-yl]methyl)-2-thioxo-1,3-thiazolidin-4-one [Gilbert 2007]; 5-([5-[2-(4-fluorophenyl)ethoxy]-1-phenyl-3-(trifluoromethyl)-1H-pyrazol-4-yl]methyl)-2-thioxo-1,3-thiazolidin-4-one [Gilbert 2007]; 5-([5-[2-(4-methoxyphenyl)ethoxy]-1-phenyl-3-(trifluoromethyl)-1H-pyrazol-4-yl]methyl)-2-thioxo-1,3-thiazolidin-4-one (31% inhibition at 0.02 mM) [Gilbert 2007]
Inhibitors (-) in Homo sapiens: 5-([5-[4-(4-chlorophenyl)piperazin-1-yl]-1-methyl-3-(2,2,2-trifluoroethyl)-1H-pyrazol-4-yl]methyl)-2-thioxo-1,3-thiazolidin-4-one [Gilbert 2007]; 5-([5-[4-(4-chlorophenyl)piperazin-1-yl]-1-phenyl-3-(2,2,2-trifluoroethyl)-1H-pyrazol-4-yl]methyl)-2-thioxo-1,3-thiazolidin-4-one [Gilbert 2007]; 5-[(4-chlorobenzyl)sulfanyl]-4-[(4-oxo-2-thioxo-1,3-thiazolidin-5-yl)methyl]-3-(2,2,2-trifluoroethyl)-1H-pyrazole-1-carbonitrile [Gilbert 2007]; 5-[(furan-2-ylmethyl)sulfanyl]-4-[(4-oxo-2-thioxo-1,3-thiazolidin-5-yl)methyl]-3-phenyl-1H-pyrazole-1-carbonitrile [Gilbert 2007]; 5-[[1-methyl-5-(phenylsulfanyl)-3-(2,2,2-trifluoroethyl)-1H-pyrazol-4-yl]methylen]-2-thioxo-1,3-thiazolidin-4-one (28% inhibition at 0.02 mM) [Gilbert 2007]; 5-[[5-(4-methylpiperazin-1-yl)-1,3-diphenyl-1H-pyrazol-4-yl]methyl]-2-thioxo-1,3-thiazolidin-4-one [Gilbert 2007]; 5-[[5-(4-methylpiperazin-1-yl)-1-phenyl-3-(trifluoromethyl)-1H-pyrazol-4-yl]methyl]-2-thioxo-1,3-thiazolidin-4-one (45% inhibition at 0.02 mM) [Gilbert 2007]; 5-[[5-(benzylsulfanyl)-1-methyl-3-(2,2,2-trifluoroethyl)-1H-pyrazol-4-yl]methyl]-2-thioxo-1,3-thiazolidin-4-one (44% inhibition at 0.02 mM) [Gilbert 2007]; 5-[[5-(benzylsulfanyl)-1-phenyl-3-(trifluoromethyl)-1H-pyrazol-4-yl]methyl]-2-thioxo-1,3-thiazolidin-4-one [Gilbert 2007]; alpha2-Macroglobulin [Fosang 2008]; TIMP-1, TIMP-2 and TIMP-4 do not inhibit ADAMTS-5 [Fosang 2008]; TIMP-3 (potent inhibitor) [Fosang 2008]; not inhibited by N-TIMP-1 or TIMP-2; the general proteolytic activitiy of ADAMTS-5 as measured with carboxymethylated transferrin is unaffected by concentrations up to 1 M NaCl [Gendron 2007]; NaCl (the activity is very low at or below 50 mM NaCl or above 500 mM NaCl) [Gendron 2007]; TIMP-3 [Gendron 2007, Shieh 2008]; N-hydroxy-4-([4-[4-(trifluoromethyl)phenoxy]phenyl]sulfonyl)tetrahydro-2H-pyran-4-carboxamide [Shieh 2008]; tissue inhibitor of metalloproteinases-3 [Fushimi 2008]; batimastat [Mosyak 2008]; N-[(1R)-1-(dihydroxymethyl)-2-methylpropyl]-4'-{[4-(2-methylpropanoyl)phenoxy]methyl}biphenyl-4-sulfonamide [Mosyak 2008]; 2-(4-acetylphenoxy)-N-[(5-chloro-8-hydroxyquinolin-7-yl)(3-nitrophenyl)methyl]acetamide [Gilbert 2008]; 2-(benzyloxy)-N-[(5-chloro-8-hydroxyquinolin-7-yl)(3-fluorophenyl)methyl]acetamide [Gilbert 2008]; 2-(benzyloxy)-N-[(5-chloro-8-hydroxyquinolin-7-yl)(4-methylphenyl)methyl]acetamide [Gilbert 2008]; 2-[4-(acetylamino)phenoxy]-N-[(5-chloro-8-hydroxyquinolin-7-yl)(2-chlorophenyl)methyl]acetamide [Gilbert 2008]; 2-[4-(acetylamino)phenoxy]-N-[(5-chloro-8-hydroxyquinolin-7-yl)(3-fluorophenyl)methyl]acetamide [Gilbert 2008]
Inhibitors (-) in Homo sapiens: 2-[4-(acetylamino)phenoxy]-N-[(5-chloro-8-hydroxyquinolin-7-yl)(4-methoxyphenyl)methyl]acetamide [Gilbert 2008]; N-[(2-chlorophenyl)(8-hydroxy-5-methylquinolin-7-yl)methyl]-2-phenoxyacetamide [Gilbert 2008]; N-[(2-chlorophenyl)(8-hydroxy-5-nitroquinolin-7-yl)methyl]-2-phenoxyacetamide [Gilbert 2008]; N-[(5-bromo-8-hydroxyquinolin-7-yl)(2-chlorophenyl)methyl]-2-phenoxyacetamide [Gilbert 2008]; N-[(5-bromo-8-hydroxyquinolin-7-yl)(3-nitrophenyl)methyl]-2-phenoxyacetamide [Gilbert 2008]; N-[(5-chloro-8-hydroxyquinolin-7-yl)(2-chlorophenyl)methyl]-2-phenoxyacetamide [Gilbert 2008]; N-[(5-chloro-8-hydroxyquinolin-7-yl)(2-chlorophenyl)methyl]-2-[3-(dimethylamino)phenoxy]acetamide [Gilbert 2008]; N-[(5-chloro-8-hydroxyquinolin-7-yl)(2-chlorophenyl)methyl]-N2-(4-chloro-3-methylphenyl)glycinamide [Gilbert 2008]; N-[(5-chloro-8-hydroxyquinolin-7-yl)(2-chlorophenyl)methyl]-N2-methyl-N2-phenylglycinamide [Gilbert 2008]; N-[(5-chloro-8-hydroxyquinolin-7-yl)(2-cyanophenyl)methyl]-2-phenoxyacetamide [Gilbert 2008]; N-[(5-chloro-8-hydroxyquinolin-7-yl)(2-fluorophenyl)methyl]-2-phenoxyacetamide [Gilbert 2008]; N-[(5-chloro-8-hydroxyquinolin-7-yl)(2-methylphenyl)methyl]-2-phenoxyacetamide [Gilbert 2008]; N-[(5-chloro-8-hydroxyquinolin-7-yl)(2-nitrophenyl)methyl]-2-phenoxyacetamide [Gilbert 2008]; N-[(5-chloro-8-hydroxyquinolin-7-yl)(3-fluorophenyl)methyl]-2-phenoxyacetamide [Gilbert 2008]; N-[(5-chloro-8-hydroxyquinolin-7-yl)(3-fluorophenyl)methyl]-2-[3-(dimethylamino)phenoxy]acetamide [Gilbert 2008]; N-[(5-chloro-8-hydroxyquinolin-7-yl)(3-fluorophenyl)methyl]-N2-(4-chloro-3-methylphenyl)glycinamide [Gilbert 2008]; N-[(5-chloro-8-hydroxyquinolin-7-yl)(3-fluorophenyl)methyl]-N2-methyl-N2-phenylglycinamide [Gilbert 2008]; N-[(5-chloro-8-hydroxyquinolin-7-yl)(3-nitrophenyl)methyl]-2-(pyridin-3-yloxy)acetamide [Gilbert 2008]; N-[(5-chloro-8-hydroxyquinolin-7-yl)(3-nitrophenyl)methyl]-2-phenoxyacetamide [Gilbert 2008]; N-[(5-chloro-8-hydroxyquinolin-7-yl)(3-nitrophenyl)methyl]-N2-(4-chloro-3-methylphenyl)glycinamide [Gilbert 2008]; N-[(5-chloro-8-hydroxyquinolin-7-yl)(3-nitrophenyl)methyl]-N2-methyl-N2-phenylglycinamide [Gilbert 2008]; N-[(5-chloro-8-hydroxyquinolin-7-yl)(4-chlorophenyl)methyl]-2-phenoxyacetamide [Gilbert 2008]; N-[(5-chloro-8-hydroxyquinolin-7-yl)(4-methoxyphenyl)methyl]-2-(4-methoxyphenoxy)acetamide [Gilbert 2008]; N-[(5-chloro-8-hydroxyquinolin-7-yl)(4-methoxyphenyl)methyl]-2-(4-methylphenoxy)acetamide [Gilbert 2008]; N-[(5-chloro-8-hydroxyquinolin-7-yl)(4-methoxyphenyl)methyl]-2-(pyridin-3-yloxy)acetamide [Gilbert 2008]

References:
[Boeckmann 2003] Boeckmann, B.; Bairoch, A.; Apweiler, R.; Blatter, M.C.; Estreicher, A.; Gasteiger, E.; Martin M.J.; Michoud, K.; O'Donovan, C.; Phan, I.; Pilbout, S.; Schneider, M. The SWISS-PROT protein knowledgebase and its supplement TrEMBL (2003), Nucleic Acids Res., 31, 365-370.
[Vankemmelbeke 2001] Vankemmelbeke, M.N.; Holen, I.; Wilson, A.G.; Ilic, M.Z.; Handley, C.J.; Kelner, G.S.; Clark, M.; Liu, C.; Maki, R.A.; Burnett, D.; Buttle, D.J. Expression and activity of ADAMTS-5 in synovium (2001), Eur. J. Biochem., 268, 1259-1268.
[Vankemmelbeke 2003] Vankemmelbeke, M.N.; Jones, G.C.; Fowles, C.; Ilic, M.Z.; Handley, C.J.; Day, A.J.; Knight, C.G.; Mort, J.S.; Buttle, D.J. Selective inhibition of ADAMTS-1, -4 and -5 by catechin gallate esters (2003), Eur. J. Biochem., 270, 2394-2403.
[Kashiwagi 2001] Kashiwagi, M.; Tortorella, M.; Nagase, H.; Brew, K. TIMP-3 is a potent inhibitor of aggrecanase 1 (ADAM-TS4) and aggrecanase 2 (ADAM-TS5) (2001), J. Biol. Chem., 276, 12501-12504.
[Malfait 2002] Malfait, A.M.; Liu, R.Q.; Ijiri, K.; Komiya, S.; Tortorella, M.D. Inhibition of ADAM-TS4 and ADAM-TS5 prevents aggrecan degradation in osteoarthritic cartilage (2002), J. Biol. Chem., 277, 22201-22208.
[Nakada 2005] Nakada, M.; Miyamori, H.; Kita, D.; Takahashi, T.; Yamashita, J.; Sato, H.; Miura, R.; Yamaguchi, Y.; Okada, Y. Human glioblastomas overexpress ADAMTS-5 that degrades brevican (2005), Acta Neuropathol., 110, 239-246.
[Zeng 2006] Zeng, W.; Corcoran, C.; Collins-Racie, L.A.; LaVallie, E.R.; Morris, E.A.; Flannery, C.R. Glycosaminoglycan-binding properties and aggrecanase activities of truncated ADAMTSs: Comparative analyses with ADAMTS-5, -9, -16 and -18 (2006), Biochim. Biophys. Acta, 1760, 517-524.
[Miguel 2005] Miguel, R.F.; Pollak, A.; Lubec, G. Metalloproteinase ADAMTS-1 but not ADAMTS-5 is manifold overexpressed in neurodegenerative disorders as Down syndrome, Alzheimers and Picks disease (2005), Brain Res. Mol. Brain Res., 133, 1-5.
[Held-Feindt 2005] Held-Feindt, J.; Paredes, E.B.; Bloemer, U.; Seidenbecher, C.; Stark, A.M.; Mehdorn, H.M.; Mentlein, R. Matrix-degrading proteases ADAMTS4 and ADAMTS5 (disintegrins and metalloproteinases with thrombospondin motifs 4 and 5) are expressed in human glioblastomas (2005), Int. J. Cancer, 118, 55-61.
[Tortorella 2004] Tortorella, M.D.; Arner, E.C.; Hills, R.; Easton, A.; Korte-Sarfaty, J.; Fok, K.; Wittwer, A.J.; Liu, R.Q.; Malfait, A.M. Alpha2-macroglobulin is a novel substrate for ADAMTS-4 and ADAMTS-5 and represents an endogenous inhibitor of these enzymes (2004), J. Biol. Chem., 279, 17554-17561.
[Song 2007] Song, R.H.; Tortorella, M.D.; Malfait, A.M.; Alston, J.T.; Yang, Z.; Arner, E.C.; Griggs, D.W. Aggrecan degradation in human articular cartilage explants is mediated by both ADAMTS-4 and ADAMTS-5 (2007), Arthritis Rheum., 56, 575-585.
[Sharghi-Namini 2008] Sharghi-Namini, S.; Fan, H.; Sulochana, K.N.; Potturi, P.; Xiang, W.; Chong, Y.S.; Wang, Z.; Yang, H.; Ge, R. The first but not the second thrombospondin type 1 repeat of ADAMTS5 functions as an angiogenesis inhibitor (2008), Biochem. Biophys. Res. Commun., 371, 215-219.
[Bursavich 2007] Bursavich, M.G.; Gilbert, A.M.; Lombardi, S.; Georgiadis, K.E.; Reifenberg, E.; Flannery, C.R.; Morris, E.A. Synthesis and evaluation of aryl thioxothiazolidinone inhibitors of ADAMTS-5 (Aggrecanase-2) (2007), Bioorg. Med. Chem. Lett., 17, 1185-1188.
[Gilbert 2007] Gilbert, A.M.; Bursavich, M.G.; Lombardi, S.; Georgiadis, K.E.; Reifenberg, E.; Flannery, C.R.; Morris, E.A. 5-((1H-pyrazol-4-yl)methylene)-2-thioxothiazolidin-4-one inhibitors of ADAMTS-5 (2007), Bioorg. Med. Chem. Lett., 17, 1189-1192.
[Bondeson 2008] Bondeson, J.; Wainwright, S.; Hughes, C.; Caterson, B. The regulation of the ADAMTS4 and ADAMTS5 aggrecanases in osteoarthritis: a review (2008), Clin. Exp. Rheumatol., 26, 139-145.
[Fosang 2008] Fosang, A.J.; Rogerson, F.M.; East, C.J.; Stanton, H. ADAMTS-5: the story so far (2008), Eur. Cell Mater., 15, 11-26.
[Gendron 2007] Gendron, C.; Kashiwagi, M.; Lim, N.H.; Enghild, J.J.; Thogersen, I.B.; Hughes, C.; Caterson, B.; Nagase, H. Proteolytic activities of human ADAMTS-5: comparative studies with ADAMTS-4 (2007), J. Biol. Chem., 282, 18294-18306.
[Shieh 2008] Shieh, H.S.; Mathis, K.J.; Williams, J.M.; Hills, R.L.; Wiese, J.F.; Benson, T.E.; Kiefer, J.R.; Marino, M.H.; Carroll, J.N.; Leone, J.W.; Malfait, A.M.; Arner, E.C.; Tortorella, M.D.; Tomasselli, A. High resolution crystal structure of the catalytic domain of ADAMTS-5 (aggrecanase-2) (2008), J. Biol. Chem., 283, 1501-1507.
[Fushimi 2008] Fushimi, K.; Troeberg, L.; Nakamura, H.; Lim, N.H.; Nagase, H. Functional differences of the catalytic and non-catalytic domains in human ADAMTS-4 and ADAMTS-5 in aggrecanolytic activity (2008), J. Biol. Chem., 283, 6706-6716.
[Mosyak 2008] Mosyak, L.; Georgiadis, K.; Shane, T.; Svenson, K.; Hebert, T.; McDonagh, T.; Mackie, S.; Olland, S.; Lin, L.; Zhong, X.; Kriz, R.; Reifenberg, E.L.; Collins-Racie, L.A.; Corcoran, C.; Freeman, B.; Zollner, R.; Marvell, T.; Vera, M.; Sum, P.E.; Lavallie, E.R.; Stahl, M.; Somers, W. Crystal structures of the two major aggrecan degrading enzymes, ADAMTS4 and ADAMTS5 (2008), Protein Sci., 17, 16-21.
[Gilbert 2008] Gilbert, A.M.; Bursavich, M.G.; Lombardi, S.; Georgiadis, K.E.; Reifenberg, E.; Flannery, C.R.; Morris, E.A. N-((8-hydroxy-5-substituted-quinolin-7-yl)(phenyl)methyl)-2-phenyloxy/amino-acetamide inhibitors of ADAMTS-5 (Aggrecanase-2) (2008), Bioorg. Med. Chem. Lett., 18, 6454-6457.
[Shiozaki 2009a] Shiozaki, M.; Maeda, K.; Miura, T.; Ogoshi, Y.; Haas, J.; Fryer, A.M.; Laird, E.R.; Littmann, N.M.; Andrews, S.W.; Josey, J.A.; Mimura, T.; Shinozaki, Y.; Yoshiuchi, H.; Inaba, T. Novel N-substituted 2-phenyl-1-sulfonylamino-cyclopropane carboxylates as selective ADAMTS-5 (aggrecanase-2) inhibitors (2009), Bioorg. Med. Chem. Lett., 19, 1575-1580.
[Pockert 2009] Pockert, A.J.; Richardson, S.M.; Le Maitre, C.L.; Lyon, M.; Deakin, J.A.; Buttle, D.J.; Freemont, A.J.; Hoyland, J.A. Modified expression of the ADAMTS enzymes and tissue inhibitor of metalloproteinases 3 during human intervertebral disc degeneration (2009), Arthritis Rheum., 60, 482-491.
[Miwa 2009] Miwa, H.E.; Gerken, T.A.; Huynh, T.D.; Duesler, L.R.; Cotter, M.; Hering, T.M. Conserved sequence in the aggrecan interglobular domain modulates cleavage by ADAMTS-4 and ADAMTS-5 (2009), Biochim. Biophys. Acta, 1790, 161-172.
[Hamel 2008] Hamel, M.G.; Ajmo, J.M.; Leonardo, C.C.; Zuo, F.; Sandy, J.D.; Gottschall, P.E. Multimodal signaling by the ADAMTSs (a disintegrin and metalloproteinase with thrombospondin motifs) promotes neurite extension (2008), Exp. Neurol., 210, 428-440.
[Troeberg 2008] Troeberg, L.; Fushimi, K.; Khokha, R.; Emonard, H.; Ghosh, P.; Nagase, H. Calcium pentosan polysulfate is a multifaceted exosite inhibitor of aggrecanases (2008), FASEB J., 22, 3515-3524.
[Takizawa 2008] Takizawa, M.; Yatabe, T.; Okada, A.; Chijiiwa, M.; Mochizuki, S.; Ghosh, P.; Okada, Y. Calcium pentosan polysulfate directly inhibits enzymatic activity of ADAMTS4 (aggrecanase-1) in osteoarthritic chondrocytes (2008), FEBS Lett., 582, 2945-2949.
[Demircan 2009] Demircan, K.; Gunduz, E.; Gunduz, M.; Beder, L.B.; Hirohata, S.; Nagatsuka, H.; Cengiz, B.; Cilek, M.Z.; Yamanaka, N.; Shimizu, K.; Ninomiya, Y. Increased mRNA expression of ADAMTS metalloproteinases in metastatic foci of head and neck cancer (2009), Head Neck, 10, 793-801.
[Willems 2010] Willems, S.H.; Tape, C.J.; Stanley, P.L.; Taylor, N.A.; Mills, I.G.; Neal, D.E.; McCafferty, J.; Murphy, G. Thiol isomerases negatively regulate the cellular shedding activity of ADAM17 (2010), Biochem. J., 428, 439-450.
[Lim 2010] Lim, N.H.; Kashiwagi, M.; Visse, R.; Jones, J.; Enghild, J.J.; Brew, K.; Nagase, H. Reactive-site mutants of N-TIMP-3 that selectively inhibit ADAMTS-4 and ADAMTS-5: biological and structural implications (2010), Biochem. J., 431, 113-122.
[Shiozaki 2009b] Shiozaki, M.; Imai, H.; Maeda, K.; Miura, T.; Yasue, K.; Suma, A.; Yokota, M.; Ogoshi, Y.; Haas, J.; Fryer, A.M.; Laird, E.R.; Littmann, N.M.; Andrews, S.W.; Josey, J.A.; Mimura, T.; Shinozaki, Y.; Yoshiuchi, H.; Inaba, T. Synthesis and SAR of 2-phenyl-1-sulfonylaminocyclopropane carboxylates as ADAMTS-5 (aggrecanase-2) inhibitors (2009), Bioorg. Med. Chem. Lett., 19, 6213-6217.
[Cappelli 2010] Cappelli, A.; Nannicini, C.; Valenti, S.; Giuliani, G.; Anzini, M.; Mennuni, L.; Giordani, A.; Caselli, G.; Stasi, L.P.; Makovec, F.; Giorgi, G.; Vomero, S. Design, synthesis, and preliminary biological evaluation of pyrrolo[3,4-c]quinolin-1-one and oxoisoindoline derivatives as aggrecanase inhibitors (2010), ChemMedChem, 5, 739-748.
[Longpre 2009] Longpre, J.; McCulloch, D.; Koo, B.; Alexander, J.; Apte, S.; Leduc, R. Characterization of proADAMTS5 processing by proprotein convertases (2009), Int. J. Biochem. Cell Biol., 41, 1116-1126.
[Tortorella 2009] Tortorella, M.D.; Tomasselli, A.G.; Mathis, K.J.; Schnute, M.E.; Woodard, S.S.; Munie, G.; Williams, J.M.; Caspers, N.; Wittwer, A.J.; Malfait, A.M.; Shieh, H.S. Structural and inhibition analysis reveals the mechanism of selectivity of a series of aggrecanase inhibitors (2009), J. Biol. Chem., 284, 24185-24191.
[Steinmeyer 2010] Steinmeyer, J.; Kordelle, J.; Stuerz, H. In vitro inhibition of aggrecanase activity by tetracyclines and proteoglycan loss from osteoarthritic human articular cartilage (2010), J. Orthop. Res., 28, 828-833.
[Tsuzaka 2010] Tsuzaka, K.; Itami, Y.; Takeuchi, T.; Shinozaki, N.; Morishita, T. ADAMTS5 is a biomarker for prediction of response to infliximab in patients with rheumatoid arthritis (2010), J. Rheumatol., 37, 1454-1460.
[Troeberg 2009] Troeberg, L.; Fushimi, K.; Scilabra, S.D.; Nakamura, H.; Dive, V.; Thogersen, I.B.; Enghild, J.J.; Nagase, H. The C-terminal domains of ADAMTS-4 and ADAMTS-5 promote association with N-TIMP-3 (2009), Matrix Biol., 28, 463-469.
[Echtermeyer 2009] Echtermeyer, F.; Bertrand, J.; Dreier, R.; Meinecke, I.; Neugebauer, K.; Fuerst, M.; Lee, Y.J.; Song, Y.W.; Herzog, C.; Theilmeier, G.; Pap, T. Syndecan-4 regulates ADAMTS-5 activation and cartilage breakdown in osteoarthritis (2009), Nat. Med., 15, 1072-1076.
[Durigova 2011a] Durigova, M.; Troeberg, L.; Nagase, H.; Roughley, P.J.; Mort, J.S. Involvement of ADAMTS5 and hyaluronidase in aggrecan degradation and release from OSM-stimulated cartilage (2011), Eur. Cell Mater., 21, 31-45.
[Verma 2011] Verma, P.; Dalal, K. ADAMTS-4 and ADAMTS-5: key enzymes in osteoarthritis (2011), J. Cell. Biochem., 112, 3507-3514.
[Durigova 2011b] Durigova, M.; Nagase, H.; Mort, J.S.; Roughley, P.J. MMPs are less efficient than ADAMTS5 in cleaving aggrecan core protein (2011), Matrix Biol., 30, 145-153.
[Shieh 2011] Shieh, H.S.; Tomasselli, A.G.; Mathis, K.J.; Schnute, M.E.; Woodard, S.S.; Caspers, N.; Williams, J.M.; Kiefer, J.R.; Munie, G.; Wittwer, A.; Malfait, A.M.; Tortorella, M.D. Structure analysis reveals the flexibility of the ADAMTS-5 active site (2011), Protein Sci., 20, 735-744.
[Kumar 2012] Kumar, S.; Sharghi-Namini, S.; Rao, N.; Ge, R. ADAMTS5 functions as an anti-angiogenic and anti-tumorigenic protein independent of its proteoglycanase activity (2012), Am. J. Pathol., 181, 1056-1068.
[Filou 2013] Filou, S.; Stylianou, M.; Triantaphyllidou, I.E.; Papadas, T.; Mastronikolis, N.S.; Goumas, P.D.; Papachristou, D.J.; Ravazoula, P.; Skandalis, S.S.; Vynios, D.H. Expression and distribution of aggrecanases in human larynx: ADAMTS-5/aggrecanase-2 is the main aggrecanase in laryngeal carcinoma (2013), Biochimie, 95, 725-734.
[Atobe 2013] Atobe, M.; Maekawara, N.; Ishiguro, N.; Sogame, S.; Suenaga, Y.; Kawanishi, M.; Suzuki, H.; Jinno, N.; Tanaka, E.; Miyoshi, S. A series of thiazole derivatives bearing thiazolidin-4-one as non-competitive ADAMTS-5 (aggrecanase-2) inhibitors (2013), Bioorg. Med. Chem. Lett., 23, 2106-2110.
[Sogame 2014] Sogame, S.; Suenaga, Y.; Atobe, M.; Kawanishi, M.; Tanaka, E.; Miyoshi, S. Discovery of a benzimidazole series of ADAMTS-5 (aggrecanase-2) inhibitors by scaffold hopping (2014), Eur. J. Med. Chem., 71, 250-258.
[Durham 2014] Durham, T.; Klimkowski, V.; Rito, C.; Marimuthu, J.; Toth, J.; Liu, C.; Durbin, J.; Stout, S.; Adams, L.; Swearingen, C.; Lin, C.; Chambers, M.; Thirunavukkarasu, K.; Wiley, M. Identification of potent and selective hydantoin inhibitors of aggrecanase-1 and aggrecanase-2 that are efficacious in both chemical and surgical models of osteoarthritis (2014), J. Med. Chem., 57, 10476-10485.
[Filomia 2012] Filomia, F.; Saxena, P.; Durante, C.; De Rienzo, F.; Cocchi, M.; Menziani, M. Computational insights into ADAMTS4, ADAMTS5 and MMP13 inhibitor selectivity (2012), Mol. Inform., 31, 421-430.
[Wang 2014] Wang, Z.; Luo, J.; Iwamoto, S.; Chen, Q. Matrilin-2 is proteolytically cleaved by ADAMTS-4 and ADAMTS-5 (2014), Molecules, 19, 8472-8487.
[Aydos 2019] Aydos, O.S.; Yukselten, Y.; Ozkavukcu, S.; Sunguroglu, A.; Aydos, K. ADAMTS1 and ADAMTS5 metalloproteases produced by Sertoli cells a potential diagnostic marker in azoospermia (2019), Syst. Biol. Reprod. Med., 65, 29-38 .